Organism: Staphylococcus capitis SK14
Source: RegPrecise 3
Regulator type: RNA regulatory element
Size: 5 genes in 1 operons
Method: comparative genomics reconstruction; positions are relative to the first gene's start codon

Regulated operons:
- metI-metC-metF-metE-mdh. Element: TAGAGGTTACTTTAG... at -134 (score 38.3). Genes: metI (STACA0001_1416): Cystathionine gamma-synthase (EC 2.5.1.48); metC (STACA0001_1415): Cystathionine beta-lyase (EC 4.4.1.8); metF (STACA0001_1414): 5,10-methylenetetrahydrofolate reductase (EC 1.5.1.20) / Homolog of homocysteine-binding domain; metE (STACA0001_1413): 5-methyltetrahydropteroyltriglutamate--homocysteine methyltransferase (EC 2.1.1.14); mdh (STACA0001_1412): Metal-dependent hydrolase/cyclase.

Regulon: T-box(Met) regulon
Biological process: Amino acid metabolism
Effector: Met-tRNA
Regulator family: RF00230
Regulog: T-box(Met) - Staphylococcaceae
